iSBO_1134: Cysteine Metabolism
Organism: Shigella boydii Sb227
14 reactions and 24 genes.

- Cys Gly + H2O -> L-Cysteine + Glycine in the cytosol. Alanyl aminopeptidase (cys-gly) (EC 3.4.11.2, 3.4.13.18, 3.4.11.23, 3.4.11.1, 3.4.13.-), encoded by pepD [SBO_0243] or pepN [SBO_2223] or pepA [SBO_4180] or pepB [SBO_2547]. Rhea 28786, 28785; KEGG R00899; MetaNetX MNXR95828.
- L-Cysteine + H2O -> Hydrogen sulfide + Ammonium + Pyruvate in the cytosol. Cysteine Desulfhydrase (EC 4.4.1.28, 4.4.1.8, 4.4.1.1), encoded by metC [SBO_3002]. Rhea 24932, 24931; KEGG R00782; MetaNetX MNXR96994.
- O-Acetyl-L-serine + Hydrogen sulfide -> Acetate + L-Cysteine + H+ in the cytosol. Cysteine synthase (EC 2.5.1.47, 2.5.1.65), encoded by cysK [SBO_2438] or cysM [SBO_2446]. Rhea 14829, 14831; KEGG R00897; MetaNetX MNXR97007.
- D-Cysteine + H2O -> Hydrogen sulfide + Ammonium + Pyruvate in the cytosol. D-cysteine desulfhydrase (EC 4.4.1.15), encoded by yedO [SBO_1087]. Rhea 11269, 11270; KEGG R01874; MetaNetX MNXR96992.
- 3-Sulfino-L-alanine + 2 H+ -> L-Alanine + Sulfur dioxide in the cytosol. L-cysteine sulfinic acid desulfurase (EC 4.1.1.12, 4.4.1.1), encoded by SBO_2693. KEGG R00863; MetaNetX MNXR97008.
- Hydrogen cyanide + Mercaptopyruvate -> H+ + Pyruvate + Thiocyanate in the cytosol. 3-mercaptopyruvate sulfurtransferase (EC 2.8.1.2), encoded by sseA [SBO_2545]. Rhea 21741, 21740; KEGG R03106; MetaNetX MNXR138585.
- ATP + GTP + H2O + Sulfate -> Adenosine 5'-phosphosulfate + GDP + Phosphate + Diphosphate in the cytosol. Sulfate adenyltransferase (EC 2.7.7.4), encoded by cysN [SBO_2769] and cysD [SBO_2768]. MetaNetX MNXR104241.
- Adenosine 5'-phosphosulfate + ATP -> ADP + H+ + 3'-Phosphoadenylyl sulfate in the cytosol. Adenylyl-sulfate kinase (EC 2.7.1.25), encoded by cysC [SBO_2770]. Rhea 24155, 24152; KEGG R00509; MetaNetX MNXR95159.
- Glutaredoxin (reduced) + 3'-Phosphoadenylyl sulfate -> Glutaredoxin (oxidized) + 2 H+ + Adenosine 3',5'-bisphosphate + Sulfite in the cytosol. Phosphoadenylyl-sulfate reductase (glutaredoxin) (EC 1.8.4.8), encoded by (cysH [SBO_2645] and grxA [SBO_0783]) or (cysH [SBO_2645] and grxB [SBO_2000]) or (cysH [SBO_2645] and ydhD [SBO_1479]) or (cysH [SBO_2645] and grxC [SBO_3616]). MetaNetX MNXR102377.
- H2O + Adenosine 3',5'-bisphosphate -> AMP + Phosphate in the cytosol. 3',5'-bisphosphate nucleotidase (EC 3.1.3.7, 3.1.3.97), encoded by cysQ [SBO_4229]. Rhea 10041, 10040; KEGG R00188; MetaNetX MNXR96321.
- 5 H+ + 3 Nicotinamide adenine dinucleotide phosphate - reduced + Sulfite -> 3 H2O + Hydrogen sulfide + 3 Nicotinamide adenine dinucleotide phosphate in the cytosol. Sulfite reductase (NADPH2) (EC 1.8.1.2), encoded by cysI [SBO_2646] and cysJ [SBO_2647]. Rhea 13802, 13803; KEGG R00858; MetaNetX MNXR104650.
- 3'-Phosphoadenylyl sulfate + Reduced thioredoxin -> 2 H+ + Adenosine 3',5'-bisphosphate + Sulfite + Oxidized thioredoxin in the cytosol. Phosphoadenylyl-sulfate reductase (thioredoxin) (EC 1.8.4.8), encoded by (cysH [SBO_2645] and trxC [SBO_2614]) or (cysH [SBO_2645] and trxA [SBO_3791]). KEGG R02021; MetaNetX MNXR102376.
- Acetyl-CoA + L-Serine <-> O-Acetyl-L-serine + Coenzyme A in the cytosol. Serine O-acetyltransferase (EC 2.3.1.30), encoded by cysE [SBO_3613]. Rhea 24560, 24563; KEGG R00586; MetaNetX MNXR104275.
- 2 Reduced glutathione + S-Sulfo-L-cysteine -> L-Cysteine + Oxidized glutathione + H+ + Sulfite in the cytosol. S-sulfo-L-cysteine sulfite lyase, no gene assigned. MetaNetX MNXR104299.